Relationship between EPO and FGF23 metabolism
Interplay of erythropoietin, fibroblast growth factor 23, and erythroferrone in patients with hereditary hemolytic anemia. Annelies. J. van Vuren, et al. Blood Adv. 2020 Apr 28;4(8):1678-1682. PMC7189297, F1

The relationship between EPO and FGF23 metabolism. (A) Schematic overview of the EPO-FGF23 signaling pathway in the erythroid lineage in bone marrow. Phase 1 shows FGF23 production, the secretory process, and FGF receptor binding; phase 2 summarizes the effects of a decrease in the i:cFGF23 ratio. (B) Correlation between C-terminal FGF23 and EPO. Individual patient data are represented as disease and transfusion requirement. Correlation between total FGF23 and EPO in patients with various hemolytic anemias: r = +0.64; 95% CI, 0.09-0.89. The solid line represents the linear regression line; the dashed lines are the 95% CI bands. PKD, pyruvate kinase deficiency; SCD, sickle cell disease.

Possible Homo sapiens genes, matched automatically to the figure's text: EPO, FGF23, SCD
